Organism: Saccharomyces cerevisiae S288C
EC: 1.1.1.26, 1.1.1.79, 1.1.1.81
General function: Involved in oxidoreductase activity, acting on the CH-OH group of donors, NAD or NADP as acceptor

Metabolites
Glyoxylic acid; NADPH; NADP; glycolic acid; hydron

Gene Ontology
Function: binding; nucleotide binding; oxidoreductase activity; cofactor binding; oxidoreductase activity, acting on CH-OH group of donors; oxidoreductase activity, acting on the CH-OH group of donors, NAD or NADP as acceptor; NAD or NADH binding; catalytic activity
Process: metabolic process

References
PMID 9169873, PMID 17322287, PMID 14562106, PMID 18407956, PMID 17173333

Protein: Putative 2-hydroxyacid dehydrogenase YNL274C (GOR1, YNL274C, UniProt P53839)